Pathway: pectin degradation
Organism: Escherichia coli O6:H1 (strain CFT073 / ATCC 700928 / UPEC)

Class: Glycan metabolism

Sub-pathway: 2-dehydro-3-deoxy-D-gluconate from pectin
Step 4 of 5: 4-deoxy-L-threo-5-hexosulose-uronate ketol-isomerase, gene kduI (c3440), UniProt Q8FE97, EC 5.3.1.17
  5-dehydro-4-deoxy-D-glucuronate = 3-deoxy-D-glycero-2,5-hexodiulosonate [RHEA:23896]
  Cofactors: Zn(2+)
